PPP6C (Homo sapiens): relations recorded in Comparative Toxicogenomics Database
Gene-to-gene relations here were derived automatically, often by joining two papers through a shared chemical. They need not mean that one gene acts on the other.

PPP6C has its state changed by ABCB1 [PMID 25728017, 28903495]; ALAD [PMID 16341691, 19515364, 20510440, 28903495, 30025905, 30081045]; ALDH2 [PMID 28212632, 28903495]; AQP7 [PMID 11972053, 32406909]; AQP9 [PMID 11972053, 19341753, 32406909]; AS3MT [PMID 28537708, 32406909]; BACH1 [PMID 28903495, 36096218]; CTSL [PMID 23968587, 32406909]; GCLM [PMID 25728017, 28903495]; GSTO1 [PMID 16930657, 32406909]; GSTT1 [PMID 25728017, 28903495]; HECTD4 [PMID 28212632, 28903495]; MT2A [PMID 22005883, 28903495]; MYL2 [PMID 28212632, 28903495]; PNP [PMID 12928150, 19248796, 32406909]; SLC11A2 [PMID 25483413, 28903495]; SLC4A7 [PMID 17687451, 28903495]; SLCO1B1 [PMID 16479312, 32406909]; STIM1 [PMID 24953315, 28903495]; TRPC1 [PMID 24953315, 28903495]; VDR [PMID 19515364, 20692022, 23433214, 28903495].
PPP6C is affected by 2,2',4,4'-Tetrabromodiphenyl ether [PMID 31675489]; 3,3',5,5'-tetrabromobisphenol A [PMID 31675489]; Arsenic Trioxide [PMID 20458559]; Bisphenol B [PMID 34186270]; aflatoxin B1 [PMID 27153756]; arsenite(3-) [PMID 32406909]; benzo[a]pyrene [PMID 27901495, 30157460]; benzo[a]pyrene diol epoxide I [PMID 19150397]; benzo[e]pyrene [PMID 30157460]; bisphenol A [PMID 31675489]; butanal [PMID 26079696]; cadmium dichloride [PMID 26472689]; chloropicrin [PMID 26352163]; copper(II) sulfate [PMID 19549813]; disodium selenite [PMID 18175754]; ivermectin [PMID 32959892]; lead(0) [PMID 28903495]; methapyrilene [PMID 30157460]; valproic acid [PMID 25979313, 37505509].
PPP6C is in a complex with G3BP1.